Cholic Acid Drug Metabolism Action Pathway (PW145513)

Organism: Homo sapiens
Category: Drug Action

Compounds and other labels in the diagram:
Cholic acid